Text mining of the figure suggests these Homo sapiens genes: CTNNB1, TIGIT, MYD88, GAL

Caption: Potential mechanism of Fn in CRC. (A) Biomolecules (Lps, FadA and Fap2) are located on the surface of Fn. Lps breaks the intestinal barrier and facilitates the entry of Fn into epithelial cells. It activates MYD88 through TLR4, which further activates the NF-κβ-associated proinflammatory pathway, forming the immune microenvironment for the occurrence of CRC. FadA activates the E-catenin/β-catenin signaling pathway, which contributes to tumor development. Gal-GalNAc on tumor cells is the receptor of Fap2 and recruits Fn to the tumor site. In addition, FadA binds TIGT in tumor tissues and serves a role in inhibiting T cell and Nκ cell function, which are potential mechanisms of tumor immune escape. (B) Upon chemotherapy intervention, Fn activates the TLR4/MYD88 signaling pathway, which activates autophagy in CRC cells and contributes to chemoresistance. Fn, Fusobacterium nucleatum; CRC, colorectal cancer; MYD88, MYD88 innate immune signal transduction adaptor; TLR4, Toll-like receptor 4; NF-κβ, nuclear factor-κB; Gal-GalNAc, D-galactose-β-(–)-N-acetyl-D-galactosamine; TIGIT, T cell immunoreceptor with Ig and tyrosine-based inhibitory motif domains; NK, natural killer; LPS, lipopolysaccharides; FadA, adhesin A; Fap2, fusobacterium autotransporter protein 2; ‘P’ in the green circle, phosphorylation.
Paper: Fusobacterium nucleatum-positive colorectal cancer. Zhenhua Yang, et al. Oncol Lett. 2019 Aug;18(2):975-982. PMC6607099, F1
Pathway figure: Potential mechanism of Fn in CRC
